Pathway figure: Transsynaptic regulation of endocannabinoid signaling by Beta-neurexins and its implications in synaptic plasticity and diseases
Paper: Endocannabinoid Mediates Excitatory Synaptic Function of β-Neurexins. Commentary: β-Neurexins Control Neural Circuits by Regulating Synaptic Endocannabinoid Signaling. Hansen Wang. Front Neurosci. 2016;10:203. PMC4873487, Figure 1

Caption: Transsynaptic regulation of endocannabinoid signaling by β-neurexins and its implications in synaptic plasticity and diseases. (A) Regulation of excitatory synaptic strength by β-neurexins via endocannabinoid system. Anderson et al. demonstrated that presynaptic β-neurexins regulate endocannabinoid signaling by controlling postsynaptic endocannabinoid 2-AG synthesis. When β –neurexins are removed, 2-AG synthesis is disinhibited, presynaptic CB1Rs are activated, and synaptic strength is decreased (Anderson et al., ). In addition, the AC-PKA dependent LTP in burst-firing neurons is blocked, which may account for the impaired contextual memory in hippocampal CA1 β-neurexin knockout mice. β-neurexins act as a brake on endocannabinoid signaling possibly via transsynaptic interaction with postsynaptic neuroligin isoforms that exclusively bind to β-neurexins, but not a-neurexins (Anderson et al., ). β-neurexins might downregulate tonic endocannabinoid signaling through mGluR1/5 or M1/M3 receptors since activation of those GPCRs is known to trigger 2-AG production via PLC pathway (Varma et al., ; Chevaleyre et al., ; Heifets and Castillo, ; Kano et al., ; Castillo et al., ; Rinaldo and Hansel, ; Martin et al., ). This regulation might also involve VGCCs, NMDARs, or AMPARs as Ca2+ influx through these channels could facilitate PLC-DAGL mediated 2-AG production (Ohno-Shosaku et al., ; Castillo et al., ). The exact postsynaptic partners of β-neurexins in this process await to be identified. (B) The regulation of endocannabinoid signaling by β-neurexins supports neurexins/neuroligins-endocannabinoid signaling as a common pathomechanism in cognitive disorders (Krueger and Brose, ; Anderson et al., ). Abnormalities in this signaling pathway could disrupt synapses and neural circuits, and contribute to neurological and psychiatric diseases (Chubykin et al., ; Tabuchi et al., ; Katona and Freund, ; Sudhof, ; Gogolla et al., ; Bot et al., ; Etherton et al., ; Foldy et al., ; Singh and Eroglu, ; Rothwell et al., ; Sindi et al., ; Aoto et al., ; Bedse et al., ; Born et al., ; Di Marzo et al., ; Parsons and Hurd, ; Wang and Doering, ; Wang et al., ; Bemben et al., ; Chanda et al., ). Abbreviations: 2-AG, 2-arachidonoyl-sn-glycerol; AC, adenylyl cyclase; AMPAR, a-amino-3-hydroxy-5-methyl-4-isoxazolepropionic acid receptor; CB1R, cannabinoid receptor 1; DAG, diacylglycerol; DAGL, diacylglycerol lipase; LTP, long-term potentiation; M1/3R, muscarinic acetylcholine receptor 1/3; mGluR, metabotropic glutamate receptor; NMDAR, N-methyl-D-aspartate receptor; PIP2, phosphatidylinositol 4, 5-bisphosphate; PKA, protein kinase A; PLC, phospholipase C; VGCC, voltage-gated Ca2+ channels.
